MNXR131903: 20alpha-hydroxysteroid dehydrogenase

Reaction: 3beta,20alpha-dihydroxy-5beta-pregnane + NADP(+) = H(+) + 3beta-hydroxy-5beta-pregnane-20-one + NADPH
Mass and charge balanced.
Compounds:
- 3beta,20alpha-dihydroxy-5beta-pregnane (MNXM166593; chebi:156526), C21H36O2, charge 0, SMILES C[C@H](O)[C@H]1CC[C@H]2[C@@H]3CC[C@@H]4C[C@@H](O)CC[C@]4(C)[C@H]3CC[C@]12C
- NADP(+) (MNXM5; chebi:58349), C21H25N7O17P3, charge -3, SMILES NC(=O)C1=CC=C[N+]([C@@H]2O[C@H](COP(=O)([O-])OP(=O)([O-])OC[C@H]3O[C@@H](N4C=NC5=C4N=CN=C5N)[C@H](OP(=O)([O-])[O-])[C@@H]3O)[C@@H](O)[C@H]2O)=C1
- H(+) (MNXM1; mnx:PROTON), H, charge 1, SMILES [H+]
- 3beta-hydroxy-5beta-pregnane-20-one (MNXM732060; chebi:16229), C21H34O2, charge 0, SMILES CC(=O)[C@H]1CC[C@H]2[C@@H]3CC[C@@H]4C[C@@H](O)CC[C@]4(C)[C@H]3CC[C@]12C
- NADPH (MNXM738702; chebi:57783), C21H26N7O17P3, charge -4, SMILES NC(=O)C1=CN([C@@H]2O[C@H](COP(=O)([O-])OP(=O)([O-])OC[C@H]3O[C@@H](N4C=NC5=C4N=CN=C5N)[C@H](OP(=O)([O-])[O-])[C@@H]3O)[C@@H](O)[C@H]2O)C=CC1
EC numbers: 1.1.1.149 (20alpha-hydroxysteroid dehydrogenase)

The same reaction in each source database:
- Rhea 65496: 3beta-hydroxy-5beta-pregnane-20-one + NADPH + H(+) = 3beta,20alpha-dihydroxy-5beta-pregnane + NADP(+)
- SABIO-RK 13272: H+ + NADPH + 3beta-Hydroxy-5beta-pregnane-20-one = NADP+ + 5beta-Pregnan-3beta,20alpha-diol
